Curated chemical-gene interactions, Comparative Toxicogenomics Database
Organism: Tetrapoda

Effects on cell and tissue processes:
- the compound results in decreased membrane organization, in Hepatocytes (PMID 28916286)
- the compound results in decreased membrane organization, in Neuromuscular Junction (PMID 28916286)
- the compound results in decreased positive regulation of cell population proliferation, in Hepatocytes, Cells, Cultured (PMID 28916286)

Compound: primycin (MeSH C009041)
